Pathway figure: Physiological roles of mitochondria in neural development
Paper: Mitochondrial dysfunction in neonatal brain injury: from molecular mechanisms to therapeutic interventions. Chengqian Teng, et al. J Transl Med. 2026;24(NA). PMC13202918, F3

Caption: Physiological roles of mitochondria in neural development. This schematic summarizes the major physiological roles of mitochondria during neural development, including energy metabolism, Ca2 + homeostasis, redox regulation, control of apoptosis, mitochondrial dynamics and quality control, and intercellular signaling. In developing neurons, oxidative phosphorylation couples the tricarboxylic acid cycle to the electron transport chain to generate ATP and support processes such as neuronal differentiation, axonal and dendritic growth, and synaptogenesis. Mitochondria also buffer intracellular Ca2 + via the MCU complex, NCLX, and ER–mitochondria contact sites, thereby shaping Ca2 + signals that govern neurotransmission and synaptic plasticity. ROS produced by the respiratory chain act as signaling molecules at physiological levels, while antioxidant systems including SOD2, GPx, catalase, Trx2, and Prx3 maintain redox homeostasis. The intrinsic apoptotic pathway, controlled by B-cell lymphoma 2（Bcl‑2） family proteins, cytochrome c release, and caspase activation, refines neural circuits by eliminating excess or damaged cells. Dynamic fission–fusion cycles and PINK1/Parkin‑dependent mitophagy preserve mitochondrial morphology and remove dysfunctional organelles, whereas extracellular vesicles, tunneling nanotubes, and gap junctions mediate mitochondrial and metabolic communication between cells. Together, these integrated mitochondrial functions are essential for normal neuronal maturation and network formation (created in https://biorender.com)
